A pathway curated in 13 organisms.

Members:
- Thiol-disulfide oxidoreductase ResA, 12 proteins
- Probable thiol-disulfide oxidoreductase ResA, 1 protein

Pathway: cytochrome c assembly (protein modification).
